iUTI89_1310: Arginine and Proline Metabolism
Organism: Escherichia coli UTI89
41 reactions and 39 genes.

reaction | equation | compartment | EC | gene rule | PMID
ACODA: Acetylornithine deacetylase | N2-Acetyl-L-ornithine + H2O → Acetate + Ornithine | cytosol | 3.5.1.16, 3.5.1.14 | argE | -
ORNDC: Ornithine Decarboxylase | H+ + Ornithine → CO2 + Putrescine | cytosol | 4.1.1.17 | speC | -
PTRCTA: Putrescine Transaminase | 2-Oxoglutarate + Putrescine → 4-Aminobutanal + L-Glutamate | cytosol | 2.6.1.29, 2.6.1.82 | ygjG | -
ABUTD: Aminobutyraldehyde dehydrogenase | 4-Aminobutanal + H2O + NAD+ → 4-Aminobutanoate + 2 H+ + NADH | cytosol | 1.2.1.19, 1.2.1.3, 1.2.1.- | ydcW | -
ABTA: 4-aminobutyrate transaminase | 4-Aminobutanoate + 2-Oxoglutarate → L-Glutamate + Succinic semialdehyde | cytosol | 2.6.1.19 | gabT | -
ACGS: N-acetylglutamate synthase | Acetyl-CoA + L-Glutamate → N-Acetyl-L-glutamate + CoA + H+ | cytosol | 2.3.1.1 | argA | -
ACGK: Acetylglutamate kinase | N-Acetyl-L-glutamate + ATP → N-Acetyl-L-glutamyl 5-phosphate + ADP | cytosol | 2.7.2.8 | argB | -
AGPR: N-acetyl-g-glutamyl-phosphate reductase | N-Acetyl-L-glutamate 5-semialdehyde + NADP+ + Phosphate ⇌ N-Acetyl-L-glutamyl 5-phosphate + H+ + NADPH | cytosol | 1.2.1.38 | argC | -
ACOTA: Acetylornithine transaminase | N2-Acetyl-L-ornithine + 2-Oxoglutarate ⇌ N-Acetyl-L-glutamate 5-semialdehyde + L-Glutamate | cytosol | 2.6.1.11 | astC or argD | -
NACODA: N-acetylornithine deacetylase | N-Acetyl-L-glutamate 5-semialdehyde + H2O → Acetate + L-Glutamate 5-semialdehyde | cytosol | - | argE | -
G5SADs: L-glutamate 5-semialdehyde dehydratase (spontaneous) | L-Glutamate 5-semialdehyde → 1-Pyrroline-5-carboxylate + H2O + H+ | cytosol | - | none (spontaneous) | -
P5CD: 1-pyrroline-5-carboxylate dehydrogenase | 1-Pyrroline-5-carboxylate + 2 H2O + NAD+ → L-Glutamate + H+ + NADH | cytosol | 1.5.1.12, 1.2.1.88 | putA | -
GLU5K: Glutamate 5-kinase | ATP + L-Glutamate → ADP + L-Glutamate 5-phosphate | cytosol | 2.7.2.11 | proB | -
G5SD: Glutamate-5-semialdehyde dehydrogenase | L-Glutamate 5-phosphate + H+ + NADPH → L-Glutamate 5-semialdehyde + NADP+ + Phosphate | cytosol | 1.2.1.41 | proA | -
UNK3: 2-keto-4-methylthiobutyrate transamination | 2-keto-4-methylthiobutyrate + L-Glutamate → 2-Oxoglutarate + L-Methionine | cytosol | 2.6.1.57, 2.6.1.5 | tyrB | -
SOTA: Succinylornithine transaminase | 2-Oxoglutarate + N2-Succinyl-L-ornithine → L-Glutamate + N2-Succinyl-L-glutamate 5-semialdehyde | cytosol | 2.6.1.81 | astC | -
SGSAD: Succinylglutamic semialdehyde dehydrogenase | H2O + NAD+ + N2-Succinyl-L-glutamate 5-semialdehyde → 2 H+ + NADH + N2-Succinyl-L-glutamate | cytosol | 1.2.1.71 | UTI89_C1941 | -
SGDS: Succinylglutamate desuccinylase | H2O + N2-Succinyl-L-glutamate → L-Glutamate + Succinate | cytosol | 3.5.1.96 | ydjS | -
P5CR: Pyrroline-5-carboxylate reductase | 1-Pyrroline-5-carboxylate + 2 H+ + NADPH → NADP+ + L-Proline | cytosol | 1.5.1.2 | proC | -
PROD2: Proline dehydrogenase | FAD + L-Proline → 1-Pyrroline-5-carboxylate + FADH2 + H+ | cytosol | 1.5.-.-, 1.5.99.8 | putA | -
GHBDHx: Gamma-hydroxybutyrate dehydrogenase (NADH) | H+ + NADH + Succinic semialdehyde ⇌ Gamma-hydroxybutyrate + NAD+ | cytosol | 1.1.1.61 | yihU | -
SSALx: Succinate-semialdehyde dehydrogenase (NAD) | H2O + NAD+ + Succinic semialdehyde → 2 H+ + NADH + Succinate | cytosol | 1.2.1.16, 1.2.1.24 | yneI | -
SSALy: Succinate-semialdehyde dehydrogenase (NADP) | H2O + NADP+ + Succinic semialdehyde → 2 H+ + NADPH + Succinate | cytosol | 1.2.1.79, 1.2.1.16 | gabD or yneI | -
SPMS: Spermidine synthase | S-Adenosylmethioninamine + Putrescine → 5-Methylthioadenosine + H+ + Spermidine | cytosol | 2.5.1.16 | speE | -
MTAN: Methylthioadenosine nucleosidase | 5-Methylthioadenosine + H2O → 5-Methylthio-D-ribose + Adenine | cytosol | 3.2.2.9, 3.2.2.16 | mtn | -
GSPMDS: Glutathionylspermidine synthetase | ATP + Reduced glutathione + Spermidine → ADP + Glutathionylspermidine + H+ + Phosphate | cytosol | 6.3.1.8, 6.3.1.9 | gsp | -
GSPMDA: Glutathionylspermidine amidase | Glutathionylspermidine + H2O → Reduced glutathione + Spermidine | cytosol | 3.5.1.-, 3.5.1.78 | gsp | -
SPMDAT1: Spermidine acetyltransferase | Acetyl-CoA + Spermidine → N1-Acetylspermidine + CoA + H+ | cytosol | 2.3.1.57 | speG | -
SPMDAT2: Spermidine acetyltransferase (N8) | Acetyl-CoA + Spermidine → CoA + H+ + N8-Acetylspermidine | cytosol | 2.6.1.29, 2.3.1.57 | speG | -
OCBT: Ornithine carbamoyltransferase | Carbamoyl phosphate + Ornithine ⇌ L-Citrulline + H+ + Phosphate | cytosol | 2.1.3.3 | argI | -
ARGSS: Argininosuccinate synthase | L-Aspartate + ATP + L-Citrulline → AMP + N(omega)-(L-Arginino)succinate + H+ + Diphosphate | cytosol | 6.3.4.5 | argG | -
ARGSL: Argininosuccinate lyase | N(omega)-(L-Arginino)succinate ⇌ L-Arginine + Fumarate | cytosol | 4.3.2.1 | argH | -
ARGDC: Arginine decarboxylase | L-Arginine + H+ → Agmatine + CO2 | cytosol | 4.1.1.19 | adiA | -
AGMT: Agmatinase | Agmatine + H2O → Putrescine + Urea | cytosol | 3.5.3.11 | speB | -
AST: Arginine succinyltransferase | L-Arginine + Succinyl-CoA → CoA + H+ + N2-Succinyl-L-arginine | cytosol | 2.3.1.109 | astA | -
SADH: Succinylarginine dihydrolase | 2 H2O + 2 H+ + N2-Succinyl-L-arginine → CO2 + 2 Ammonium + N2-Succinyl-L-ornithine | cytosol | 3.5.3.23 | astB | -
ADMDC: Adenosylmethionine decarboxylase | S-Adenosyl-L-methionine + H+ → S-Adenosylmethioninamine + CO2 | cytosol | 4.1.1.50 | speD | -
APCS: Aminopropylcadaverine synthase | 1,5-Diaminopentane + S-Adenosylmethioninamine → 5-Methylthioadenosine + H+ + N-3-aminopropyl-1,5-diaminopentane | cytosol | 2.5.1.16 | speE | -
AMPTASEPG: Aminopeptidase (pro-gly) | H2O + L-Prolinylglycine → Glycine + L-Proline | cytosol | - | pepA or pepD or pepB or pepN | -
ARGDCpp: Arginine decarboxylase | L-Arginine + H+ → Agmatine + CO2 | periplasm | 4.1.1.19 | speA | -
CBPS: Carbamoyl-phosphate synthase (glutamine-hydrolysing) | 2 ATP + L-Glutamine + H2O + Bicarbonate → 2 ADP + Carbamoyl phosphate + L-Glutamate + 2 H+ + Phosphate | cytosol | 6.3.5.5 | carA and carB | -

Genes: gabT, ydcW, argB, argA, argE, astC, argD, speB, argC, speD, pepA, pepD, pepB, pepN, adiA, speA, argH, argG, speE, astA, carA, carB, proA, yihU, gsp, proB, mtn, speC, putA, proC, argI, ygjG, speG, yneI, gabD, astB, ydjS, UTI89_C1941, tyrB